TNF-alpha/NF-kappa B signaling complex 5

Organism: Homo sapiens

Subunits
DNA-directed RNA polymerase I subunit RPA34 (CD3EAP, UniProt O15446). DNA-dependent RNA polymerase catalyzes the transcription of DNA into RNA using the four ribonucleoside triphosphates as substrates. Component of RNA polymerase I which synthesizes ribosomal RNA precursors. Isoform 1 is involved in UBTF-activated transcription, presumably at a step following PIC formation.
Inhibitor of nuclear factor kappa-B kinase subunit alpha (CHUK, UniProt O15111), EC 2.7.11.10. Acts as part of the IKK complex in the conventional pathway of NF-kappa-B activation and phosphorylates inhibitors of NF-kappa-B thus leading to the dissociation of the inhibitor/NF- kappa-B complex and ultimately the degradation of the inhibitor. As part of the non-canonical pathway of NF-kappa-B activation, the MAP3K14-activated CHUK/IKKA homodimer phosphorylates NFKB2/p100 associated with RelB, inducing its proteolytic processing to NFKB2/p52 and the formation of NF-kappa-B RelB-p52 complexes. Also phosphorylates NCOA3. Phosphorylates 'Ser-10' of histone H3 at NF- kappa-B-regulated promoters during inflammatory responses triggered by cytokines
Cullin-1 (CUL1, UniProt Q13616). Core component of multiple cullin-RING-based SCF (SKP1-CUL1-F-box protein) E3 ubiquitin-protein ligase complexes, which mediate the ubiquitination of proteins involved in cell cycle progression, signal transduction and transcription. In the SCF complex, serves as a rigid scaffold that organizes the SKP1-F-box protein and RBX1 subunits. May contribute to catalysis through positioning of the substrate and the ubiquitin-conjugating enzyme. The E3 ubiquitin-protein ligase activity of the complex is dependent on the neddylation of the cullin subunit and exchange of the substrate recognition component is mediated by TIP120A/CAND1. The functional specificity of the SCF complex depends on the F-box protein as substrate recognition component. SCF(BTRC) and SCF(FBXW11) direct ubiquitination of CTNNB1 and participate in Wnt signaling. SCF(FBXW11) directs ubiquitination of phosphorylated NFKBIA. SCF(BTRC) directs ubiquitination of NFKBIB, NFKBIE, ATF4, SMAD3, SMAD4, CDC25A, FBXO5 and probably NFKB2. SCF(SKP2) directs ubiquitination of phosphorylated CDKN1B/p27kip and is involved in regulation of G1/S transition. SCF(SKP2) directs ubiquitination of ORC1, CDT1, RBL2, ELF4, CDKN1A, RAG2, FOXO1A, and probably MYC and TAL1. SCF(FBXW7) directs ubiquitination of cyclin E, NOTCH1 released notch intracellular domain (NICD), and probably PSEN1. SCF(FBXW2) directs ubiquitination of GCM1. SCF(FBXO32) directs ubiquitination of MYOD1. SCF(FBXO7) directs ubiquitination of BIRC2 and DLGAP5. SCF(FBXO33) directs ubiquitination of YBX1. SCF(FBXO1) directs ubiquitination of BCL6 and DTL but does not seem to direct ubiquitination of TP53. SCF(BTRC) mediates the ubiquitination of NFKBIA at 'Lys-21' and 'Lys-22'; the degradation frees the associated NFKB1-RELA dimer to translocate into the nucleus and to activate transcription. SCF(CCNF) directs ubiquitination of CCP110. SCF(FBXL3) and SCF(FBXL21) direct ubiquitination of CRY1 and CRY2. SCF(FBXO9) direct ubiquitination of TTI1 and TELO2. SCF(FBXO10) directs ubiquitination of BCL2.
F-box/WD repeat-containing protein 11 (FBXW11, UniProt Q9UKB1). Substrate recognition component of a SCF (SKP1-CUL1-F-box protein) E3 ubiquitin-protein ligase complex which mediates the ubiquitination and subsequent proteasomal degradation of target proteins. Probably recognizes and binds to phosphorylated target proteins. SCF(FBXW11) mediates the ubiquitination of phosphorylated CTNNB1 and participates in Wnt signaling. SCF(FBXW11) mediates the ubiquitination of phosphorylated NFKBIA, which degradation frees the associated NFKB1 to translocate into the nucleus and to activate transcription. SCF(FBXW11) mediates the ubiquitination of IFNAR1. Involved in the oxidative stress-induced a ubiquitin-mediated decrease in RCAN1. Mediates the degradation of CDC25A induced by ionizing radiation in cells progressing through S phase and thus may function in the intra-S-phase checkpoint. Has an essential role in the control of the clock-dependent transcription via degradation of phosphorylated PER1 and phosphorylated PER2. Is target of human immunodeficiency virus type 1 (HIV-1) protein VPU to polyubiquitinate and deplete BST2 from cells and antagonize its antiviral action.
Inhibitor of nuclear factor kappa-B kinase subunit beta (IKBKB, UniProt O14920), EC 2.7.11.10. Acts as part of the IKK complex in the conventional pathway of NF-kappa-B activation and phosphorylates inhibitors of NF-kappa-B thus leading to the dissociation of the inhibitor/NF- kappa-B complex and ultimately the degradation of the inhibitor. Also phosphorylates NCOA3
NF-kappa-B essential modulator (IKBKG, UniProt Q9Y6K9). Regulatory subunit of the IKK core complex which phosphorylates inhibitors of NF-kappa-B thus leading to the dissociation of the inhibitor/NF-kappa-B complex and ultimately the degradation of the inhibitor. Its binding to scaffolding polyubiquitin seems to play a role in IKK activation by multiple signaling receptor pathways. However, the specific type of polyubiquitin recognized upon cell stimulation (either 'Lys-63'-linked or linear polyubiquitin) and its functional importance is reported conflictingly. Also considered to be a mediator for TAX activation of NF-kappa-B. Could be implicated in NF-kappa-B-mediated protection from cytokine toxicity. Essential for viral activation of IRF3. Involved in TLR3- and IFIH1-mediated antiviral innate response; this function requires 'Lys-27'-linked polyubiquitination.
Ras GTPase-activating-like protein IQGAP2 (IQGAP2, UniProt Q13576). Binds to activated CDC42 and RAC1 but does not seem to stimulate their GTPase activity. Associates with calmodulin.
Importin subunit alpha-2 (KPNA2, UniProt P52292). Functions in nuclear protein import as an adapter protein for nuclear receptor KPNB1. Binds specifically and directly to substrates containing either a simple or bipartite NLS motif. Docking of the importin/substrate complex to the nuclear pore complex (NPC) is mediated by KPNB1 through binding to nucleoporin FxFG repeats and the complex is subsequently translocated through the pore by an energy requiring, Ran- dependent mechanism. At the nucleoplasmic side of the NPC, Ran binds to importin-beta and the three components separate and importin-alpha and -beta are re-exported from the nucleus to the cytoplasm where GTP hydrolysis releases Ran from importin. The directionality of nuclear import is thought to be conferred by an asymmetric distribution of the GTP- and GDP-bound forms of Ran between the cytoplasm and nucleus
Leucine-rich PPR motif-containing protein, mitochondrial (LRPPRC, UniProt P42704). May play a role in RNA metabolism in both nuclei and mitochondria. In the nucleus binds to HNRPA1-associated poly(A) mRNAs and is part of nmRNP complexes at late stages of mRNA maturation which are possibly associated with nuclear mRNA export. May bind mature mRNA in the nucleus outer membrane. In mitochondria binds to poly(A) mRNA. Plays a role in translation or stability of mitochondrially encoded cytochrome c oxidase (COX) subunits. May be involved in transcription regulation. Cooperates with PPARGC1A to regulate certain mitochondrially encoded genes and gluconeogenic genes and may regulate docking of PPARGC1A to transcription factors. Seems to be involved in the transcription regulation of the multidrug-related genes MDR1 and MVP. Part of a nuclear factor that binds to the invMED1 element of MDR1 and MVP gene promoters. Binds single-stranded DNA (By similarity).
Colorectal mutant cancer protein (MCC, UniProt P23508). Candidate for the putative colorectal tumor suppressor gene located at 5q21. Suppresses cell proliferation and the Wnt/b-catenin pathway in colorectal cancer cells. Inhibits DNA binding of b-catenin/TCF/LEF transcription factors. Involved in cell migration independently of RAC1, CDC42 and p21-activated kinase (PAK) activation.
Translation initiation factor IF-2, mitochondrial (MTIF2, UniProt P46199). One of the essential components for the initiation of protein synthesis. Protects formylmethionyl-tRNA from spontaneous hydrolysis and promotes its binding to the 30S ribosomal subunits. Also involved in the hydrolysis of GTP during the formation of the 70S ribosomal complex
Nuclear factor NF-kappa-B p105 subunit (NFKB1, UniProt P19838). NF-kappa-B is a pleiotropic transcription factor present in almost all cell types and is the endpoint of a series of signal transduction events that are initiated by a vast array of stimuli related to many biological processes such as inflammation, immunity, differentiation, cell growth, tumorigenesis and apoptosis. NF-kappa-B is a homo- or heterodimeric complex formed by the Rel-like domain-containing proteins RELA/p65, RELB, NFKB1/p105, NFKB1/p50, REL and NFKB2/p52 and the heterodimeric p65-p50 complex appears to be most abundant one. The dimers bind at kappa-B sites in the DNA of their target genes and the individual dimers have distinct preferences for different kappa-B sites that they can bind with distinguishable affinity and specificity. Different dimer combinations act as transcriptional activators or repressors, respectively. NF-kappa-B is controlled by various mechanisms of post-translational modification and subcellular compartmentalization as well as by interactions with other cofactors or corepressors. NF-kappa-B complexes are held in the cytoplasm in an inactive state complexed with members of the NF-kappa-B inhibitor (I-kappa-B) family. In a conventional activation pathway, I-kappa-B is phosphorylated by I-kappa-B kinases (IKKs) in response to different activators, subsequently degraded thus liberating the active NF-kappa-B complex which translocates to the nucleus. NF-kappa-B heterodimeric p65-p50 and RelB-p50 complexes are transcriptional activators. The NF-kappa-B p50-p50 homodimer is a transcriptional repressor, but can act as a transcriptional activator when associated with BCL3. NFKB1 appears to have dual functions such as cytoplasmic retention of attached NF-kappa-B proteins by p105 and generation of p50 by a cotranslational processing. The proteasome-mediated process ensures the production of both p50 and p105 and preserves their independent function, although processing of NFKB1/p105 also appears to occur post-translationally. p50 binds to the kappa-B consensus sequence 5'-GGRNNYYCC-3', located in the enhancer region of genes involved in immune response and acute phase reactions. In a complex with MAP3K8, NFKB1/p105 represses MAP3K8-induced MAPK signaling; active MAP3K8 is released by proteasome-dependent degradation of NFKB1/p105.
Nuclear factor NF-kappa-B p100 subunit (NFKB2, UniProt Q00653)
NF-kappa-B inhibitor beta (NFKBIB, UniProt Q15653). Inhibits NF-kappa-B by complexing with and trapping it in the cytoplasm. However, the unphosphorylated form resynthesized after cell stimulation is able to bind NF-kappa-B allowing its transport to the nucleus and protecting it to further NFKBIA-dependent inactivation. Association with inhibitor kappa B-interacting NKIRAS1 and NKIRAS2 prevent its phosphorylation rendering it more resistant to degradation, explaining its slower degradation.
Programmed cell death protein 2 (PDCD2, UniProt Q16342). May be a DNA-binding protein with a regulatory function. May play an important role in cell death and/or in regulation of cell proliferation.
DNA-directed RNA polymerase I subunit RPA1 (POLR1A, UniProt O95602), EC 2.7.7.6. DNA-dependent RNA polymerase catalyzes the transcription of DNA into RNA using the four ribonucleoside triphosphates as substrates. Largest and catalytic core component of RNA polymerase I which synthesizes ribosomal RNA precursors. Forms the polymerase active center together with the second largest subunit. A single stranded DNA template strand of the promoter is positioned within the central active site cleft of Pol I. A bridging helix emanates from RPA1 and crosses the cleft near the catalytic site and is thought to promote translocation of Pol I by acting as a ratchet that moves the RNA-DNA hybrid through the active site by switching from straight to bent conformations at each step of nucleotide addition (By similarity).
DNA-directed RNA polymerase I subunit RPA2 (POLR1B, UniProt Q9H9Y6), EC 2.7.7.6. DNA-dependent RNA polymerase catalyzes the transcription of DNA into RNA using the four ribonucleoside triphosphates as substrates. Second largest core component of RNA polymerase I which synthesizes ribosomal RNA precursors. Proposed to contribute to the polymerase catalytic activity and forms the polymerase active center together with the largest subunit. Pol I is composed of mobile elements and RPA2 is part of the core element with the central large cleft and probably a clamp element that moves to open and close the cleft (By similarity).
DNA-directed RNA polymerases I and III subunit RPAC2 (POLR1D, UniProt Q9Y2S0). DNA-dependent RNA polymerase catalyzes the transcription of DNA into RNA using the four ribonucleoside triphosphates as substrates. Common core component of RNA polymerases I and III which synthesize ribosomal RNA precursors and small RNAs, such as 5S rRNA and tRNAs, respectively.
DNA-directed RNA polymerase I subunit RPA49 (POLR1E, UniProt Q9GZS1). DNA-dependent RNA polymerase catalyzes the transcription of DNA into RNA using the four ribonucleoside triphosphates as substrates. Component of RNA polymerase I which synthesizes ribosomal RNA precursors. Appears to be involved in the formation of the initiation complex at the promoter by mediating the interaction between Pol I and UBTF/UBF (By similarity).
DNA-directed RNA polymerases I, II, and III subunit RPABC3 (POLR2H, UniProt P52434). DNA-dependent RNA polymerase catalyzes the transcription of DNA into RNA using the four ribonucleoside triphosphates as substrates. Common component of RNA polymerases I, II and III which synthesize ribosomal RNA precursors, mRNA precursors and many functional non-coding RNAs, and small RNAs, such as 5S rRNA and tRNAs, respectively.
DNA-directed RNA polymerases I, II, and III subunit RPABC5 (POLR2L, UniProt P62875). DNA-dependent RNA polymerase catalyzes the transcription of DNA into RNA using the four ribonucleoside triphosphates as substrates. Common component of RNA polymerases I, II and III which synthesize ribosomal RNA precursors, mRNA precursors and many functional non-coding RNAs, and a small RNAs, such as 5S rRNA and tRNAs, respectively. Pol II is the central component of the basal RNA polymerase II transcription machinery. Pols are composed of mobile elements that move relative to each other. In Pol II, POLR2L/RBP10 is part of the core element with the central large cleft (By similarity).
Ras GTPase-activating protein nGAP (RASAL2, UniProt Q9UJF2). Inhibitory regulator of the Ras-cyclic AMP pathway.
Proto-oncogene c-Rel (REL, UniProt Q04864). Proto-oncogene that may play a role in differentiation and lymphopoiesis. NF-kappa-B is a pleiotropic transcription factor which is present in almost all cell types and is involved in many biological processed such as inflammation, immunity, differentiation, cell growth, tumorigenesis and apoptosis. NF-kappa-B is a homo- or heterodimeric complex formed by the Rel-like domain-containing proteins RELA/p65, RELB, NFKB1/p105, NFKB1/p50, REL and NFKB2/p52. The dimers bind at kappa-B sites in the DNA of their target genes and the individual dimers have distinct preferences for different kappa-B sites that they can bind with distinguishable affinity and specificity. Different dimer combinations act as transcriptional activators or repressors, respectively. NF-kappa-B is controlled by various mechanisms of post-translational modification and subcellular compartmentalization as well as by interactions with other cofactors or corepressors. NF-kappa-B complexes are held in the cytoplasm in an inactive state complexed with members of the NF-kappa-B inhibitor (I-kappa-B) family. In a conventional activation pathway, I-kappa-B is phosphorylated by I-kappa-B kinases (IKKs) in response to different activators, subsequently degraded thus liberating the active NF-kappa-B complex which translocates to the nucleus. The NF-kappa-B heterodimer RELA/p65-c-Rel is a transcriptional activator.
Transcription factor p65 (RELA, UniProt Q04206). NF-kappa-B is a pleiotropic transcription factor present in almost all cell types and is the endpoint of a series of signal transduction events that are initiated by a vast array of stimuli related to many biological processes such as inflammation, immunity, differentiation, cell growth, tumorigenesis and apoptosis. NF-kappa-B is a homo- or heterodimeric complex formed by the Rel-like domain-containing proteins RELA/p65, RELB, NFKB1/p105, NFKB1/p50, REL and NFKB2/p52 and the heterodimeric p65-p50 complex appears to be most abundant one. The dimers bind at kappa-B sites in the DNA of their target genes and the individual dimers have distinct preferences for different kappa-B sites that they can bind with distinguishable affinity and specificity. Different dimer combinations act as transcriptional activators or repressors, respectively. NF-kappa-B is controlled by various mechanisms of post-translational modification and subcellular compartmentalization as well as by interactions with other cofactors or corepressors. NF-kappa-B complexes are held in the cytoplasm in an inactive state complexed with members of the NF-kappa-B inhibitor (I-kappa-B) family. In a conventional activation pathway, I-kappa-B is phosphorylated by I-kappa-B kinases (IKKs) in response to different activators, subsequently degraded thus liberating the active NF-kappa-B complex which translocates to the nucleus. NF-kappa-B heterodimeric p65-p50 and p65-c-Rel complexes are transcriptional activators. The NF-kappa-B p65-p65 complex appears to be involved in invasin-mediated activation of IL-8 expression. The inhibitory effect of I-kappa-B upon NF-kappa-B the cytoplasm is exerted primarily through the interaction with p65. p65 shows a weak DNA-binding site which could contribute directly to DNA binding in the NF-kappa-B complex. Associates with chromatin at the NF-kappa-B promoter region via association with DDX1. Essential for cytokine gene expression in T-cells (PubMed:15790681).
S-phase kinase-associated protein 1 (SKP1, UniProt P63208). Essential component of the SCF (SKP1-CUL1-F-box protein) ubiquitin ligase complex, which mediates the ubiquitination of proteins involved in cell cycle progression, signal transduction and transcription. In the SCF complex, serves as an adapter that links the F-box protein to CUL1. The functional specificity of the SCF complex depends on the F-box protein as substrate recognition component. SCF(BTRC) and SCF(FBXW11) direct ubiquitination of CTNNB1 and participate in Wnt signaling. SCF(FBXW11) directs ubiquitination of phosphorylated NFKBIA. SCF(BTRC) directs ubiquitination of NFKBIB, NFKBIE, ATF4, SMAD3, SMAD4, CDC25A, FBXO5 and probably NFKB2. SCF(SKP2) directs ubiquitination of phosphorylated CDKN1B/p27kip and is involved in regulation of G1/S transition. SCF(SKP2) directs ubiquitination of ORC1, CDT1, RBL2, ELF4, CDKN1A, RAG2, FOXO1A, and probably MYC and TAL1. SCF(FBXW7) directs ubiquitination of cyclin E, NOTCH1 released notch intracellular domain (NICD), and probably PSEN1. SCF(FBXW2) directs ubiquitination of GCM1. SCF(FBXO32) directs ubiquitination of MYOD1. SCF(FBXO7) directs ubiquitination of BIRC2 and DLGAP5. SCF(FBXO33) directs ubiquitination of YBX1. SCF(FBXO11) directs ubiquitination of BCL6 and DTL but does not seem to direct ubiquitination of TP53. SCF(BTRC) mediates the ubiquitination of NFKBIA at 'Lys-21' and 'Lys-22'; the degradation frees the associated NFKB1-RELA dimer to translocate into the nucleus and to activate transcription. SCF(CCNF) directs ubiquitination of CCP110. SCF(FBXL3) and SCF(FBXL21) direct ubiquitination of CRY1 and CRY2. SCF(FBXO9) direct ubiquitination of TTI1 and TELO2. SCF(FBXO10) direct ubiquitination of BCL2.